MNXR175068: xenobiotic-transporting ATPase

Reaction: H(+) [side 1] + ADP [side 1] + mycinamicin VI [side 2] + phosphate [side 1] = ATP [side 1] + mycinamicin VI [side 1] + H2O [side 1]
Mass and charge balanced. Transport between compartments.
Compounds:
- H(+) (MNXM1; mnx:PROTON), H, charge 1, SMILES [H+]
- ADP (MNXM40333; chebi:456216), C10H12N5O10P2, charge -3, SMILES NC1=NC=NC2=C1N=CN2[C@@H]1O[C@H](COP(=O)([O-])OP(=O)([O-])[O-])[C@@H](O)[C@H]1O
- mycinamicin VI (MNXM5221; chebi:63311), C35H58NO11, charge 1, SMILES CC[C@H]1OC(=O)/C=C/[C@H](C)[C@@H](O[C@@H]2O[C@H](C)C[C@H]([NH+](C)C)[C@H]2O)[C@@H](C)C[C@@H](C)C(=O)/C=C/C=C/[C@@H]1CO[C@@H]1O[C@H](C)[C@@H](O)[C@@H](O)[C@H]1O
- phosphate (MNXM9; chebi:43474), HO4P, charge -2, SMILES [H]OP(=O)([O-])[O-]
- ATP (MNXM3; chebi:30616), C10H12N5O13P3, charge -4, SMILES NC1=NC=NC2=C1N=CN2[C@@H]1O[C@H](COP(=O)([O-])OP(=O)([O-])OP(=O)([O-])[O-])[C@@H](O)[C@H]1O
- H2O (WATER; mnx:WATER), H2O, charge 0, SMILES [H]O[H]
EC numbers: 3.6.3.44 (Transferred entry: 7.6.2.2)

The same reaction in each source database:
- ModelSEED rxn18765 (xenobiotic-transporting ATPase; 3.6.3.44-RXN.ce.metaexp.CPD-13823_CPD-13823; ATP phosphohydrolase (steroid-exporting); ATP phosphohydrolase (xenobiotic-exporting); MDR protein; P-glycoprotein; PDR protein; multidrug-resistance protein; pleiotropic-drug-resistance protein; steroid-transporting ATPase): H2O [inside] + ATP [inside] + Mycinamicin VI [inside] = ADP [inside] + Phosphate [inside] + H+ [inside] + Mycinamicin VI [outside]
